One subsystem of Zymomonas mobilis ZM4 (BioModels BIOMD0000001088), a genome-scale metabolic model of Zymomonas mobilis: 14 reactions and 11 genes.
The model assigns no subsystems; reactions are grouped by the KEGG pathway of their KEGG reaction, so a group may be only a fragment of its pathway.

1. fructose-1,6-bisphosphatase II, EC 3.1.3.11
   H2O;Water + D-Fructose 1,6-bisphosphate => Orthophosphate; Phosphate; Phosphoric acid; Orthophosphoric acid + D-Fructose 6-phosphate; D-Fructose 6-phosphoric acid; Neuberg ester  (cytoplasm)
   Genes: Q5NQ99 [ZMO0482]

2. glyceraldehyde-3-phosphate dehydrogenase, EC 1.2.1.12
   NAD+; NAD; Nicotinamide adenine dinucleotide; DPN; Diphosphopyridine nucleotide; Nadide; beta-NAD+ + Orthophosphate; Phosphate; Phosphoric acid; Orthophosphoric acid + D-Glyceraldehyde 3-phosphate; (2R)-2-Hydroxy-3-(phosphonooxy)-propanal; Glyceraldehyde 3-phosphate <=> NADH; DPNH; Reduced nicotinamide adenine dinucleotide + H+;Hydron + 3-Phospho-D-glyceroyl phosphate,,1,3-Bisphospho-D-glycerate,,(R)-2-Hydroxy-3-(phosphonooxy)-1-monoanhydride with phosphoric propanoic acid,,D-Glycerate 1,3-diphosphate  (cytoplasm)
   Genes: P09316 [ZMO0177]

3. phosphoglycerate kinase, EC 2.7.2.3
   ADP; Adenosine 5'-diphosphate + 3-Phospho-D-glyceroyl phosphate,,1,3-Bisphospho-D-glycerate,,(R)-2-Hydroxy-3-(phosphonooxy)-1-monoanhydride with phosphoric propanoic acid,,D-Glycerate 1,3-diphosphate <=> ATP; Adenosine 5'-triphosphate + 3-Phospho-D-glycerate; D-Glycerate 3-phosphate; 3-Phospho-(R)-glycerate; 3-Phosphoglycerate  (cytoplasm)
   Genes: P09404 [ZMO0178]

4. sedoheptulose-1,7-bisphosphatase, EC 3.1.3.37
   H2O;Water + Sedoheptulose 1,7-bisphosphate; D-Sedoheptulose 1,7-bisphosphate; D-altro-Heptulose 1,7-biphosphate <=> Orthophosphate; Phosphate; Phosphoric acid; Orthophosphoric acid + Sedoheptulose 7-phosphate; D-Sedoheptulose 7-phosphate; D-altro-Heptulose 7-phosphate; altro-Heptulose 7-phosphate  (cytoplasm)
   Genes: Q5NQ99 [ZMO0482]

5. transketolase, EC 2.2.1.1
   D-Ribose 5-phosphate; Ribose 5-phosphate + D-Xylulose 5-phosphate <=> D-Glyceraldehyde 3-phosphate; (2R)-2-Hydroxy-3-(phosphonooxy)-propanal; Glyceraldehyde 3-phosphate + Sedoheptulose 7-phosphate; D-Sedoheptulose 7-phosphate; D-altro-Heptulose 7-phosphate; altro-Heptulose 7-phosphate  (cytoplasm)
   Genes: Q5NR54 [ZMO0176]

6. triosephosphate isomerase, EC 5.3.1.1
   D-Glyceraldehyde 3-phosphate; (2R)-2-Hydroxy-3-(phosphonooxy)-propanal; Glyceraldehyde 3-phosphate <=> Glycerone phosphate; Dihydroxyacetone phosphate; 3-Hydroxy-2-oxopropyl phosphate  (cytoplasm)
   Genes: Q5NQC5 [ZMO0456]

7. fructose-bisphosphate aldolase,class I, EC 4.1.2.13
   Sedoheptulose 1,7-bisphosphate; D-Sedoheptulose 1,7-bisphosphate; D-altro-Heptulose 1,7-biphosphate <=> Glycerone phosphate; Dihydroxyacetone phosphate; 3-Hydroxy-2-oxopropyl phosphate + D-Erythrose 4-phosphate  (cytoplasm)
   Genes: Q5NR51 [ZMO0179]

8. fructose-bisphosphate aldolase,class I, EC 4.1.2.13
   D-Fructose 1,6-bisphosphate <=> Glycerone phosphate; Dihydroxyacetone phosphate; 3-Hydroxy-2-oxopropyl phosphate + D-Glyceraldehyde 3-phosphate; (2R)-2-Hydroxy-3-(phosphonooxy)-propanal; Glyceraldehyde 3-phosphate  (cytoplasm)
   Genes: Q5NR51 [ZMO0179]

9. transketolase, EC 2.2.1.1
   D-Xylulose 5-phosphate + D-Erythrose 4-phosphate <=> D-Fructose 6-phosphate; D-Fructose 6-phosphoric acid; Neuberg ester + D-Glyceraldehyde 3-phosphate; (2R)-2-Hydroxy-3-(phosphonooxy)-propanal; Glyceraldehyde 3-phosphate  (cytoplasm)
   Genes: Q5NR54 [ZMO0176]

10. ribulose-phosphate 3-epimerase, EC 5.1.3.1
   D-Ribulose 5-phosphate <=> D-Xylulose 5-phosphate  (cytoplasm)
   Genes: Q5NRL2 [ZMO0018]

11. ribose 5-phosphate isomerase B, EC 5.3.1.6
   D-Ribulose 5-phosphate <=> D-Ribose 5-phosphate; Ribose 5-phosphate  (cytoplasm)
   Genes: Q5NN86 [ZMO1200]

12. malate dehydrogenase (oxaloacetate-decarboxylating), EC 1.1.1.38
   NAD+; NAD; Nicotinamide adenine dinucleotide; DPN; Diphosphopyridine nucleotide; Nadide; beta-NAD+ + (S)-Malate; L-Malate; L-Apple acid; L-Malic acid; L-2-Hydroxybutanedioic acid; Malate; Malic acid => NADH; DPNH; Reduced nicotinamide adenine dinucleotide + CO2; Carbon dioxide + Pyruvate; Pyruvic acid; 2-Oxopropanoate; 2-Oxopropanoic acid; Pyroracemic acid  (cytoplasm)
   Genes: Q5NL31 [ZMO1955]

13. phosphoenolpyruvate carboxylase, EC 4.1.1.31
   H2O;Water + CO2; Carbon dioxide + Phosphoenolpyruvate; Phosphoenolpyruvic acid; PEP => Orthophosphate; Phosphate; Phosphoric acid; Orthophosphoric acid + Oxaloacetate; Oxalacetic acid; Oxaloacetic acid; 2-Oxobutanedioic acid; 2-Oxosuccinic acid; keto-Oxaloacetate + H+;Hydron  (cytoplasm)
   Genes: Q5NME0 [ZMO1496]

14. aspartate aminotransferase, EC 2.6.1.1
   2-Oxoglutarate; Oxoglutaric acid; 2-Ketoglutaric acid; alpha-Ketoglutaric acid + L-Aspartate; L-Aspartic acid; 2-Aminosuccinic acid; L-Asp <=> L-Glutamate; L-Glutamic acid; L-Glutaminic acid; Glutamate + Oxaloacetate; Oxalacetic acid; Oxaloacetic acid; 2-Oxobutanedioic acid; 2-Oxosuccinic acid; keto-Oxaloacetate  (cytoplasm)
   Genes: Q5NQN8 [ZMO0342]

Genes: Q5NQ99, Q5NQC5, P09316, P09404, Q5NR54, Q5NRL2, Q5NN86, Q5NR51, Q5NME0, Q5NL31, Q5NQN8

Subsystem: Carbon fixation in photosynthetic organisms